1,1-diphenyl-2-picrylhydrazyl
Rattus norvegicus, Comparative Toxicogenomics Database, MeSH C004931

Interactions in context:
- 1,1-diphenyl-2-picrylhydrazyl inhibits the reaction [Gallic Acid results in increased activity of MGST1 protein] (PMID 16125204)
